MNXR204616: reaction in the MetaNetX namespace

Reaction: Deamino-NAD (MNXM1560596) [side 1] = Deamino-NAD (MNXM1560596) [side 2]
Mass and charge balanced. Transport between compartments.

The same reaction in each source database:
- VMH DNADtn: Deamino-NAD+ [cytosol] => Deamino-NAD+ [nucleus]
